14-Demethyllanosterol
KEGG compound C05108
Also called: 4,4-Dimethyl-5alpha-cholesta-8,24-dien-3beta-ol; 4,4-Dimethyl-8,24-cholestadienol

[Properties]
* Formula: C29H48O
* Exact mass: 412.3705
* Mol weight: 412.69

[Reactions]
* 14-Demethyllanosterol + NADP+ <=> 4,4-Dimethyl-5alpha-cholesta-8,14,24-trien-3beta-ol + NADPH + H+ (R05639, EC 1.3.1.70)
* 14-Demethyllanosterol + NADPH + H+ <=> 4,4-Dimethyl-5alpha-cholesta-8-en-3beta-ol + NADP+ (R07499, EC 1.3.1.72)
* 14-Demethyllanosterol + 6 Ferrocytochrome b5 + 3 Oxygen + 6 H+ <=> 4alpha-Methylzymosterol-4-carboxylate + 6 Ferricytochrome b5 + 4 H2O (R07509, EC 1.14.18.9)

[Pathways]
* Steroid biosynthesis (map00100)
* Metabolic pathways (map01100)
* Biosynthesis of secondary metabolites (map01110)

[Modules]
* Cholesterol biosynthesis, FPP => cholesterol (M00101)
* Ergocalciferol biosynthesis, FPP => ergosterol/ergocalciferol (M00102)

[Classification]
* Lipids > ST  Sterol lipids > ST01 Sterols > ST0101 Cholesterol and derivatives

[Cross-references]
* CAS: 7448-02-4
* PubChem: 7534
* ChEBI: 18364 193304
* LIPIDMAPS: LMST01010176
* KNApSAcK: C00023776
* J-GLOBAL: J14.903I
